Organism: Pseudomonas aeruginosa PAO1
Location: Cytoplasm
General function: Involved in arginine-tRNA ligase activity
Specific function: ATP + glycine + tRNA(Gly) = AMP + diphosphate + glycyl-tRNA(Gly)

Reactions
Adenosine triphosphate + Glycine + tRNA(Gly) <=> Adenosine monophosphate + Glycyl-tRNA(Gly) + Pyrophosphate
Glycine + Adenosine triphosphate + Hydrogen ion + tRNA(gly) => Adenosine monophosphate + Pyrophosphate + Glycyl-tRNA(Gly)

Metabolites
Adenosine monophosphate; Adenosine triphosphate; Glycine; Hydrogen ion; Pyrophosphate

Gene Ontology
Component: cell part; cytoplasm; intracellular part
Function: adenyl nucleotide binding; adenyl ribonucleotide binding; aminoacyl-tRNA ligase activity; arginine-tRNA ligase activity; ATP binding; binding; catalytic activity; glycine-tRNA ligase activity; ligase activity; ligase activity, forming aminoacyl-tRNA and related compounds; ligase activity, forming carbon-oxygen bonds; nucleoside binding; nucleotide binding; purine nucleoside binding
Process: arginyl-tRNA aminoacylation; biosynthetic process; cellular macromolecule biosynthetic process; cellular macromolecule metabolic process; glycyl-tRNA aminoacylation; macromolecule biosynthetic process; macromolecule metabolic process; metabolic process; ncRNA metabolic process; RNA metabolic process; translation; tRNA aminoacylation; tRNA aminoacylation for protein translation; tRNA metabolic process

Protein: Glycyl-tRNA synthetase beta subunit (glyS, PA0008); also called Glycine--tRNA ligase beta subunit, GlyRS